Pathway figure: Metabolic pathway map for the alloplasmic genotype TH237 (H
Paper: Cytoplasmic genome substitution in wheat affects the nuclear-cytoplasmic cross-talk leading to transcript and metabolite alterations. Cristina Crosatti, et al. BMC Genomics. 2013;14:868-868. PMC4008262, Figure 8
Possible Homo sapiens genes, matched automatically to the figure's text: PAEP

Caption: Metabolic pathway map for the alloplasmic genotype TH237 (H. chilense cytoplasm) subjected to high light treatment. Each data point is the fold change of the alloplasmic genotype on the euplasmic control. Circles and rectangles denote measured metabolites and metabolic genes, respectively. Blue, red and grey points indicate significant (p ≤ 0.05) increases, decreases and no change of metabolite and enzyme levels, respectively. Metabolic genes measured are mapped and indicated with enzyme EC numbers: arginine decarboxylase (4.1.1.19), asparaginase (3.5.1.1), glutamine synthetase (6.3.1.3), aspartyl-phosphate (2.7.2.4), threonine synthase (4.2.3.1), sucrose synthase (2.4.1.13), phospho-glucomutase (5.4.2.2), and β-fructofuranosidase (3.2.1.26).
